Reaction: O-[S-(3R-hydroxy-11Z,23Z-dotetracontadienoylpantetheine)-4'-phosphoryl]-L-serine residue (MNXM11012) = O-[S-(2E,11Z,23Z-dotetracontatrienoylpantetheine)-4'-phosphoryl]-L-serine residue (MNXM13105) + H2O (WATER)
Mass and charge balanced.
Compounds:
- O-[S-(3R-hydroxy-11Z,23Z-dotetracontadienoylpantetheine)-4'-phosphoryl]-L-serine residue (MNXM11012; chebi:87891), C56H103N3O10PS*2, charge -1, SMILES [*]N[C@@H](COP(=O)([O-])OCC(C)(C)[C@@H](O)C(=O)NCCC(=O)NCCSC(=O)C[C@H](O)CCCCCCC/C=C\CCCCCCCCCC/C=C\CCCCCCCCCCCCCCCCCC)C([*])=O
- O-[S-(2E,11Z,23Z-dotetracontatrienoylpantetheine)-4'-phosphoryl]-L-serine residue (MNXM13105; chebi:87892), C56H101N3O9PS*2, charge -1, SMILES [*]N[C@@H](COP(=O)([O-])OCC(C)(C)[C@@H](O)C(=O)NCCC(=O)NCCSC(=O)/C=C/CCCCCCC/C=C\CCCCCCCCCC/C=C\CCCCCCCCCCCCCCCCCC)C([*])=O
- H2O (WATER; mnx:WATER), H2O, charge 0, SMILES [H]O[H]

The same reaction in each source database:
- MetaCyc: a cis,cis-delta11,23-3-hydroxyC42:2-[acp] => a trans-delta2-cis,cis-delta11,23-C42:3-[acp] + H2O
- ModelSEED: a cis,cis-delta11,23-3-hydroxyC42:2-[acp] = H2O + a trans-delta2-cis,cis-delta11,23-C42:3-[acp]

Names: cis,cis-delta11,23-3-hydroxyC42:2-[acyl-carrier protein] dehydratase; RXN1G-127.c
EC numbers: 4.2.1.M1
Source identifiers: MetaCyc RXN1G-127, ModelSEED rxn26553
MetaNetX MNXR123470
